inflammatory response to wounding enabled by rsad2 Drer
Organism: Danio rerio
Type: Gene Ontology causal activity model

Activities:
1. activity of rsad2 [PMID 38173722]
   is causally upstream of or within inflammatory response to wounding [PMID 38173722]

2. activity of rsad2 [PMID 38173722]
   is causally upstream of or within defense response to virus [PMID 38173722]

Gene products: rsad2